MNXR158497: Very-Long-Chain 3-Oxoacyl Coenzyme A Reductase

Reaction: 3-Oxo-Hexacosenoyl Coenzyme A (MNXM1106080) + NADPH (MNXM738702) = NADP(+) (MNXM5) + 3(S)-Hydroxy-Hexacosenoyl Coenzyme A (MNXM744536)
Not balanced or not checked.
Compounds:
- 3-Oxo-Hexacosenoyl Coenzyme A (MNXM1106080; biggM:M00879)
- NADPH (MNXM738702; chebi:57783), C21H26N7O17P3, charge -4, SMILES NC(=O)C1=CN([C@@H]2O[C@H](COP(=O)([O-])OP(=O)([O-])OC[C@H]3O[C@@H](N4C=NC5=C4N=CN=C5N)[C@H](OP(=O)([O-])[O-])[C@@H]3O)[C@@H](O)[C@H]2O)C=CC1
- NADP(+) (MNXM5; chebi:58349), C21H25N7O17P3, charge -3, SMILES NC(=O)C1=CC=C[N+]([C@@H]2O[C@H](COP(=O)([O-])OP(=O)([O-])OC[C@H]3O[C@@H](N4C=NC5=C4N=CN=C5N)[C@H](OP(=O)([O-])[O-])[C@@H]3O)[C@@H](O)[C@H]2O)=C1
- 3(S)-Hydroxy-Hexacosenoyl Coenzyme A (MNXM744536; biggM:M00715), C47H84N7O18P3S, charge 0, SMILES CCCCCCCCCCCCCCCCCCCCCCC/C(O)=C/C(=O)SCCNC(=O)CCNC(=O)[C@H](O)C(C)(C)COP(=O)(O)OP(=O)(O)OC[C@H]1O[C@@H](N2C=NC3=C(N)N=CN=C32)[C@H](O)[C@@H]1OP(=O)(O)O

The same reaction in each source database:
- BiGG HMR_2334 (Very-Long-Chain 3-Oxoacyl Coenzyme A Reductase): Nicotinamide adenine dinucleotide phosphate + 3(S)-Hydroxy-Hexacosenoyl Coenzyme A = H+ + Nicotinamide adenine dinucleotide phosphate - reduced + 3-Oxo-Hexacosenoyl Coenzyme A
